Equation: D-4-hydroxyphenylglycine + 2-oxoglutarate = 4-hydroxyphenylglyoxylate + L-glutamate
Participants:
- D-4-hydroxyphenylglycine [D-4-hydroxyphenylglycine zwitterion]: CHEBI:57475; formula C8H9NO3, charge 0; SMILES [NH3+][C@@H](C(=O)[O-])c1ccc(O)cc1
- 2-oxoglutarate [2-oxoglutarate(2−)]: CHEBI:16810; formula C5H4O5, charge -2; SMILES O=C([O-])CCC(=O)C(=O)[O-]
- 4-hydroxyphenylglyoxylate: CHEBI:58586; formula C8H5O4, charge -1; SMILES O=C([O-])C(=O)c1ccc(O)cc1
- L-glutamate [L-glutamate(1−)]: CHEBI:29985; formula C5H8NO4, charge -1; SMILES [NH3+][C@@H](CCC(=O)[O-])C(=O)[O-]
Reaction SMILES (left to right): [NH3+][C@@H](C(=O)[O-])C1=CC=C(O)C=C1.O=C([O-])CCC(=O)C(=O)[O-]>>O=C([O-])C(=O)C1=CC=C(O)C=C1.[NH3+][C@@H](CCC(=O)[O-])C(=O)[O-]
Status: approved, chemically balanced.

Enzyme classification: EC 2.6.1.72, D-4-hydroxyphenylglycine transaminase
Gene Ontology function: GO:0047320 D-4-hydroxyphenylglycine:2-oxoglutarate transaminase activity
Cross-references: MetaCyc 2.6.1.72-RXN; KEGG R04234
Comment: Published in: Van den Tweel, W.J.J., Ogg, R.L.H.P. and de Bont, J.A.M. Transamination with a D-transaminase from Pseudomonas putida and conversion of p-hydroxyphenylglyoxylate to D-p-hydroxyphenylglycine. Patent EP0315786, 1987, Neth. Appl. NL, 87 (1987), 02449. Van den Tweel, W.J.J., Smits, J.P., Ogg, R.L.H.P. and de Bont, J.A.M. The involvement of an enantioselective transaminase in the metabolism of D-3- and D-4-hydroxyphenylglycine in Pseudomonas putida. Appl. Microbiol. Biotechnol. 29 (1998) 224–230.
Rhea entry RHEA:15589.
